Organism: Homo sapiens

Ligands in cell-cell communication lists:
1. ALCAM (CD166 antigen): listed by ConnectomeDB2025, LIANA consensus, NicheNet v2, connectomeDB2020; plasma membrane ligand; inferred from the human pair; PMID 31300520
2. FSTL5 (Follistatin-related protein 5): listed by Cellinker (via LIANA), LIANA consensus, NicheNet v2
3. [this receptor] (Neural cell adhesion molecule L1-like protein): listed by CellPhoneDB v5, ICELLNET v2; adhesion-adhesion; PMID 35922511
4. CNTN1 (Contactin-1): listed by Cellinker (via LIANA), NicheNet v2
5. CNTN5 (Contactin-5): listed by Cellinker (via LIANA), NicheNet v2
6. L1CAM (Neural cell adhesion molecule L1): listed by Cellinker (via LIANA), NicheNet v2
7. SIRPA (Tyrosine-protein phosphatase non-receptor type substrate 1): listed by NicheNet v2

Receptor: CHL1
Protein name: Neural cell adhesion molecule L1-like protein